DDR2 (SGD:S000005413)
GO-CAM causal activity model. Organism: Saccharomyces cerevisiae S288C.

Annotated activities:
- DDR2 acts in cellular response to starvation [expression pattern: PMID 9473471]
- DDR2 acts in cellular response to heat [expression pattern: PMID 9473471]
- DDR2 acts in DNA damage response [expression pattern: PMID 9473471]
- DDR2 acts in cellular response to hydrogen peroxide [expression pattern: PMID 9473471]
- DDR2 has no recorded molecular function [no data found: GO_REF:0000015]
Other statements:
- DDR2 (located in cytoplasm) [high throughput direct assay: PMID 14562095]
- DDR2 (located in fungal-type vacuole) [high throughput direct assay: PMID 26928762]